Caption: Schematic representation of nucleic acid-based therapeutic strategies for targeting cancer stem cells and overcoming chemoresistance. (a) Modulation of miRNA expression using antisense oligonucleotides or mimics. The addition of miR-199a-5p mimic inhibits cancer stem cell properties, while inhibition of miR-21 (via antisense) reduces stemness. (b) RNA interference using siRNA or DNAzymes delivered via carriers (e.g., nanoparticles). siRNA is processed by the RNA-induced silencing complex (RISC) to silence target genes such as KRAS, while DNAzymes (marked by ★) catalyze cleavage of complementary target mRNAs. (c) Targeting receptor tyrosine kinases or related pathways. Aptamer or other nucleic acid ligands bind to EGFR (or similar targets like VEGF), leading to receptor downregulation or inhibition in cancer cells. (d) Combinatorial targeting of anti-apoptotic pathways. Aptamers or tRNA-derived fragments (tRFNA) bind to Bcl-2 family proteins, while other nucleic acids silence surviving (BIRC5) and miR-21, promoting apoptosis in cancer cells. (e) Integrated approach combining miRNA modulation and gene silencing to sensitize cancer stem cells to chemotherapeutic agents. miR-199a-5p upregulation and miR-21 downregulation (via inhibitors or mimics) synergize with siRNA-mediated silencing of BIRC5 and KRAS (★ indicates silencing effects), reducing tumor stem cell populations and enhancing response to chemotherapy (Generated with App.biorender.com)
Paper: Sulforaphane-Activated Functional Nucleic Acids for Cancer Therapy: Mechanisms, Delivery Strategies, and Nanomedicine Advances. Mukesh Kumar, et al. Int J Mol Sci. 2026 May;27(9). PMC13163298, F4
Pathway figure: Nucleic acid-based therapeutic strategies for targeting cancer stem cells and overcoming chemoresistance
